Participants:
- D-alanine [D-alanine zwitterion] (inside): CHEBI:57416; formula C3H7NO2, charge 0; SMILES C[C@@H]([NH3+])C(=O)[O-]
- D-alanine [D-alanine zwitterion] (outside): CHEBI:57416; formula C3H7NO2, charge 0; SMILES C[C@@H]([NH3+])C(=O)[O-]
Reaction SMILES (left to right): C[C@@H]([NH3+])C(=O)[O-]>>C[C@@H]([NH3+])C(=O)[O-]
Status: approved, transport across a membrane, chemically balanced.

Literature: PMID:10863037

These participants make up RHEA:70711: D-alanine(in) = D-alanine(out)
Cross-references: Reactome R-HSA-376200.3
